PR:P45983
Homo sapiens, iPTMnet

Substrates (phosphorylation sites) (1):
- CTNNB1 (catenin beta 1): S37 (PRO); T41 (PRO); PMID 19667122
